microRNA: mmu-miR-92a-3p
Species: Homo sapiens
Database: miRTarBase
Content: experimentally tested microRNA to target interactions; genes are those of the organism named

Weak evidence from qRT-PCR, in vitro cullelar assays, CLIP-seq, PMID 37094168 (1):
TOP1
